RTC3 (SGD:S000001129)
Organism: Saccharomyces cerevisiae S288C
Type: Gene Ontology causal activity model

Annotated activities:
- RTC3 acts in regulation of translation (part of cellular response to glucose stimulus) [PMID 22720784]
- RTC3 acts in RNA metabolic process [PMID 15701634]
- RTC3 has no recorded molecular function [GO_REF:0000015]
Other statements:
- RTC3 (located in cytoplasm) [PMID 14562095]
- RTC3 (located in nucleus) [PMID 14562095]